AMP biosynthesis via salvage pathway in Staphylococcus aureus (strain MRSA252)

Class: Purine metabolism

Sub-pathway: AMP from ADP
Step 1 of 1: Adenylate kinase, gene adk (SAR2314), UniProt Q6GEK4, EC 2.7.4.3
  AMP + ATP = 2 ADP [RHEA:12973]
  Location: Cytoplasm
  Evidence for the pathway: by sequence model

Sub-pathway: AMP from adenine
Step 1 of 1: Adenine phosphoribosyltransferase, gene apt (SAR1715), UniProt Q6GG69, EC 2.4.2.7
  AMP + diphosphate = 5-phospho-alpha-D-ribose 1-diphosphate + adenine [RHEA:16609]
  Location: Cytoplasm
  Function: Catalyzes a salvage reaction resulting in the formation of AMP, that is energically less costly than de novo synthesis.
  Evidence for the pathway: by sequence model
